Curated chemical-gene interactions, Comparative Toxicogenomics Database
Organism: Homo sapiens

Interactions in context:
- Arginine inhibits the reaction [[Iron-Dextran Complex results in decreased expression of DDAH2 protein] which results in increased abundance of the compound] (PMID 32135237)
- DDAH2 promotes the reaction [tetramethylpyrazine inhibits the reaction [Iron-Dextran Complex results in increased abundance of the compound]] (PMID 32135237)
- [Iron-Dextran Complex results in decreased expression of DDAH2 protein] which results in increased abundance of the compound (PMID 32135237)
- tetramethylpyrazine inhibits the reaction [[Iron-Dextran Complex results in decreased expression of DDAH2 protein] which results in increased abundance of the compound] (PMID 32135237)
- SLCO4C1 protein results in increased uptake of the compound (PMID 30865704)

Effects on cell and tissue processes:
- [aristolochic acid I affects cellular metabolic process] which results in increased abundance of the compound, in Kidney, Cell Line (PMID 33212167)
- Folic Acid inhibits the reaction [[Homocysteine results in decreased dimethylargininase activity] which results in increased abundance of the compound], in Human Umbilical Vein Endothelial Cells (PMID 17357445)
- [Homocysteine results in decreased dimethylargininase activity] which results in increased abundance of the compound, in Human Umbilical Vein Endothelial Cells (PMID 17357445)

Compound: N,N-dimethylarginine (MeSH C018524)
